Disease: Opisthorchiasis
KEGG disease H01628
Category: Parasitic infectious disease

Opisthorchiasis comprises diverse clinical symptoms caused by infections with Opisthorchis felineus or Opisthorchis viverrini liver flukes, which are transmitted by eating infected raw or undercooked fish and other aquatic products.

Pathogens
  Opisthorchis viverrini
  Opisthorchis felineus

Drugs
  Praziquantel

Parent group
  Foodborne trematodiasis

Classification
  Human diseases in ICD-11 classification > 01 Certain infectious or parasitic diseases > Parasitic diseases > Helminthiases > Diseases due to trematodes > 1F84  Opisthorchiasis
  Genome-based classification of infectious diseases > Parasitic infections (animals) > Infections caused by flat worms

Comment
  The first intermediate hosts: prosobranch gastropod genus Bithynia
  The second intermediate hosts: freshwater fish, mostly cyprinoids

Cross-references
  ICD-11: 1F84
  MeSH: D009889

References
  Wunderink HF et al. Foodborne trematodiasis and Opisthorchis felineus acquired in Italy. Emerg Infect Dis 20:154-5 (2014) doi:10.3201/eid2001.130476
  Sripa B et al. Opisthorchiasis and Opisthorchis-associated cholangiocarcinoma in Thailand and Laos. Acta Trop 120 Suppl 1:S158-68 (2011) doi:10.1016/j.actatropica.2010.07.006
